(2S,6R,10R)-Trimethyl-hendecanoyl-CoA (Homo sapiens): relations recorded in Recon X
These relations were computed from reaction records, so a cited paper may support only one of the underlying steps.

(2S,6R,10R)-Trimethyl-hendecanoyl-CoA is used to produce hydrogen peroxide [PMID 9271077, 11356164].